Glucagon receptor family
Organism: Homo sapiens
Source: scConnect, family

Members (6):
GCGR, GHRHR, GIPR, GLP1R, GLP2R, SCTR